dme-miR-11-3p
Drosophila melanogaster, miRTarBase

Content: experimentally tested microRNA to target interactions; genes are those of the organism named

Repressed targets with strong evidence (9):
- BobA (Brother of Bearded A): GFP reporter assay; Reporter assay; PMID 15833912, 16330759
- E(spl)m4-BFM (Enhancer of split m4, Bearded family member): Reporter assay; PMID 16330759
- E(spl)malpha-BFM (Enhancer of split malpha, Bearded family member): GFP reporter assay; Reporter assay; GFP reporter assay, Reporter assay; PMID 15833912, 16330759
- E(spl)mdelta-HLH (Enhancer of split mdelta, helix-loop-helix): GFP reporter assay; Reporter assay; GFP reporter assay, Reporter assay; PMID 15833912, 16330759
- grim (grim): GFP reporter assay, In situ hybridization, Luciferase reporter assay, Northern blot (site UCUGGGAAAGGCAGGCUCAAUCAAAGCGCAUUGUGAUUUCUUUUUUGGGUAU); PMID 15989958
- l(1)MZ4 (lethal (1) MZ4): GFP reporter assay; PMID 15833912
- RAP1B: Luciferase reporter assay, qRT-PCR; PMID 27733364
- rpr (reaper): Luciferase reporter assay (site ACCCAAUUUUAGUUUACUCAUCAAAGCGAUUGUGAUAAUGGUUUUGUUUCUACAAAAA); PMID 15989958
- skl (sickle): GFP reporter assay, In situ hybridization, Luciferase reporter assay, Northern blot (site AACUUAAGCACCAACUAAGGCUCCUAAAAGCGCAACUUGUGAUUACUUUACGUUGG, AAAACUUUGGAUAAGCGCAAAUGUGAUAAAUAAUUUUGCUAAAAAAA); PMID 15989958

Tested and not found to be a functional target (1):
- hid (head involution defective): GFP reporter assay, Luciferase reporter assay; PMID 15989958
